EC 1.1.1.184: carbonyl reductase (NADPH) (BRENDA) (part 10 of 14)

Specific activity:
- enantiospecific assay; Rattus norvegicus, Sus scrofa, Oryctolagus cuniculus [Naganuma 1990]
- plasma clearance of acetohexamide in male Wistar-Imamichi, showing very low enzyme amount, and Sprague-Dawley rats, overview; Rattus norvegicus [Imamura 2005]
- quantitative enzyme expression analysis in 59 samples of non-small-cell lung cancer, overview; Homo sapiens [Takenaka 2005]
- 0.009 µmol/min/mg (substrate 4-tert-butylacetophenone, mutant Q245L); Sporidiobolus salmonicolor [Zhu 2008]
- 0.01 µmol/min/mg (with acetophenone and NADH as substrates, at pH 7.0 and 30°C); Candida parapsilosis [Aggarwal 2018]
- 0.01 µmol/min/mg (with acetophenone and NADPH as substrates, at pH 7.0 and 30°C); Candida parapsilosis [Aggarwal 2018]
- 0.01 µmol/min/mg (with ethyl-4,4,4-trifloro-3-oxo-butanoate and NADPH as substrates, at pH 7.0 and 30°C); Candida parapsilosis [Aggarwal 2018]
- 0.011 µmol/min/mg (substrate 4-methylacetophenone, wild-type); Sporidiobolus salmonicolor [Zhu 2008]
- 0.011 µmol/min/mg (substrate 4-tert-butylacetophenone, wild-type); Sporidiobolus salmonicolor [Zhu 2008]
- 0.013 µmol/min/mg (substrate 4-bromoacetophenone, wild-type); Sporidiobolus salmonicolor [Zhu 2008]
- 0.014 µmol/min/mg (substrate 4-fluoroacetophenone, wild-type); Sporidiobolus salmonicolor [Zhu 2008]
- 0.015-1.14 µmol/min/mg (substrate specificity, overview); Starmerella magnoliae [Zhu 2006a]
- 0.016 µmol/min/mg (substrate 4-methoxyacetophenone, mutant Q245H); Sporidiobolus salmonicolor [Zhu 2008]
- 0.02 µmol/min/mg (substrate 4-chloroacetophenone, wild-type); Sporidiobolus salmonicolor [Zhu 2008]
- 0.02 µmol/min/mg (substrate 4-methoxyacetophenone, mutant Q245L); Sporidiobolus salmonicolor [Zhu 2008]
- 0.02 µmol/min/mg (substrate 4-methoxyacetophenone, wild-type); Sporidiobolus salmonicolor [Zhu 2008]
- 0.02 µmol/min/mg (substrate 4-methylacetophenone, mutant Q245L); Sporidiobolus salmonicolor [Zhu 2008]
- 0.02 µmol/min/mg (with 2-oxo-2-phenylacetaldehyde and NADH as substrates, at pH 7.0 and 30°C); Candida parapsilosis [Aggarwal 2018]
- 0.02 µmol/min/mg (with ethyl-4,4,4-trifloro-3-oxo-butanoate and NADH as substrates, at pH 7.0 and 30°C); Candida parapsilosis [Aggarwal 2018]
- 0.025 µmol/min/mg (substrate 4-fluoroacetophenone, mutant Q245P); Sporidiobolus salmonicolor [Zhu 2008]
- 0.025 µmol/min/mg (substrate 4-methylacetophenone, mutant Q245H); Sporidiobolus salmonicolor [Zhu 2008]
- 0.028 µmol/min/mg (substrate acetophenone, wild-type); Sporidiobolus salmonicolor [Zhu 2008]
- 0.03 µmol/min/mg (with cinnamaldehyde and NADH as substrates, at pH 7.0 and 30°C); Candida parapsilosis [Aggarwal 2018]
- 0.032 µmol/min/mg (substrate 4-tert-butylacetophenone, mutant Q245H); Sporidiobolus salmonicolor [Zhu 2008]
- 0.036 µmol/min/mg (substrate 4-fluoroacetophenone, mutant Q245L); Sporidiobolus salmonicolor [Zhu 2008]
- 0.039 µmol/min/mg (substrate acetophenone, mutant Q245P); Sporidiobolus salmonicolor [Zhu 2008]
- 0.045 µmol/min/mg (substrate 4-methylacetophenone, mutant Q245P); Sporidiobolus salmonicolor [Zhu 2008]
- 0.047 µmol/min/mg (substrate 4-bromoacetophenone, mutant Q245L); Sporidiobolus salmonicolor [Zhu 2008]
- 0.062 µmol/min/mg (substrate 4-methoxyacetophenone, mutant Q245P); Sporidiobolus salmonicolor [Zhu 2008]
- 0.067 µmol/min/mg (substrate 4-chloroacetophenone, mutant Q245L); Sporidiobolus salmonicolor [Zhu 2008]
- 0.072 µmol/min/mg (substrate 4-fluoroacetophenone, mutant Q245H); Sporidiobolus salmonicolor [Zhu 2008]
- 0.073 µmol/min/mg (substrate 1-phenylethanonee, pH 6.5, temperature not specified in the publication); Komagataella pastoris [Li 2013]
- 0.074 µmol/min/mg (substrate 1-(4-chlorophenyl)ethanone, pH 6.5, temperature not specified in the publication); Komagataella pastoris [Li 2013]
- 0.084 µmol/min/mg (substrate 4-tert-butylacetophenone, mutant Q245P); Sporidiobolus salmonicolor [Zhu 2008]
- 0.085 µmol/min/mg (substrate acetophenone, mutant Q245H); Sporidiobolus salmonicolor [Zhu 2008]
- 0.086 µmol/min/mg (substrate acetophenone, mutant Q245L); Sporidiobolus salmonicolor [Zhu 2008]
- 0.1 µmol/min/mg (recombinant enzyme, substrate phenyl 3-oxobutyrate); Sporidiobolus salmonicolor [Zhu 2006c]
- 0.12 µmol/min/mg (recombinant enzyme, substrate trifluoromethyl 3-oxobutyrate); Sporidiobolus salmonicolor [Zhu 2006c]
- 0.18 µmol/min/mg (recombinant enzyme, substrate tert-butyl 3-oxobutyrate); Sporidiobolus salmonicolor [Zhu 2006c]
- 0.2 µmol/min/mg (recombinant enzyme, substrate ethyl 3-oxobutyrate); Sporidiobolus salmonicolor [Zhu 2006c]
- 0.203 µmol/min/mg (substrate 4-bromoacetophenone, mutant Q245H); Sporidiobolus salmonicolor [Zhu 2008]
- 0.238 µmol/min/mg (substrate 4-chloroacetophenone, mutant Q245H); Sporidiobolus salmonicolor [Zhu 2008]
- 0.309 µmol/min/mg (substrate 4-chloroacetophenone, mutant Q245P); Sporidiobolus salmonicolor [Zhu 2008]
- 0.403 µmol/min/mg (substrate 4-bromoacetophenone, mutant Q245P); Sporidiobolus salmonicolor [Zhu 2008]
- 0.45 µmol/min/mg (with 4-hydroxybenzaldehyde and NADPH as substrates, at pH 7.0 and 30°C); Candida parapsilosis [Aggarwal 2018]
- 0.47 µmol/min/mg (with 2-chlorobenzaldehyde and NADPH as substrates, at pH 7.0 and 30°C); Candida parapsilosis [Aggarwal 2018]
- 0.48 µmol/min/mg (crude extract, at pH 7.0 and 25°C); [Candida] boidinii [Jin 2019]
- 0.5 µmol/min/mg (purified recombinant enzyme); Sus scrofa [Usami 2003]
- 0.522 µmol/min/mg (substrate ethyl 3-oxopentanoate, pH 6.5, temperature not specified in the publication); Komagataella pastoris [Li 2013]
- 0.58 µmol/min/mg (substrate benzaldehyde, pH 6.0, 25°C); Kluyveromyces marxianus [Akita 2015]
- 0.58 µmol/min/mg (with benzaldehyde and NADH as substrates, at pH 7.0 and 30°C); Candida parapsilosis [Aggarwal 2018]
- 0.6 µmol/min/mg (substrate benzaldehyde, pH 6.0, 25°C); Kluyveromyces marxianus [Akita 2015]
- 0.62 µmol/min/mg (with 2-oxo-2-phenylacetic acid and NADPH as substrates, at pH 7.0 and 30°C); Candida parapsilosis [Aggarwal 2018]
- 0.64 µmol/min/mg (with ethyl-2-oxo-2-phenylacetate and NADH as substrates, at pH 7.0 and 30°C); Candida parapsilosis [Aggarwal 2018]
- 0.65 µmol/min/mg (substrate furfural, pH 6.0, 25°C); Kluyveromyces marxianus [Akita 2015]
- 0.8 µmol/min/mg (recombinant enzyme, substrate isopropyl 3-oxobutyrate); Sporidiobolus salmonicolor [Zhu 2006c]
- 0.85 µmol/min/mg (with ethyl-2-oxo-2-phenylacetate and NADPH as substrates, at pH 7.0 and 30°C); Candida parapsilosis [Aggarwal 2018]
- 0.96 µmol/min/mg (substrate methyl glyoxal, pH 6.0, 25°C); Kluyveromyces marxianus [Akita 2015]
- 1.1 µmol/min/mg (substrate p-anisaldehyde, pH 6.0, 25°C); Kluyveromyces marxianus [Akita 2015]
- 1.2 µmol/min/mg (substrate ethyl pyruvate, pH 7.0, 25°C); Gluconobacter oxydans [Schweiger 2010]
- 1.2 µmol/min/mg (substrate furfural, pH 6.0, 25°C); Kluyveromyces marxianus [Akita 2015]
- 1.4 µmol/min/mg (recombinant enzyme, substrate chloromethyl 3-oxobutyrate); Sporidiobolus salmonicolor [Zhu 2006c]
- 1.5 µmol/min/mg (substrate hexanal, pH 6.0, 25°C); Kluyveromyces marxianus [Akita 2015]
- 1.63 µmol/min/mg (with 2-oxo-2-phenylacetaldehyde and NADPH as substrates, at pH 7.0 and 30°C); Candida parapsilosis [Aggarwal 2018]
- 10.9 µmol/min/mg (substrate 4-bromobenzaldehyde, pH 6.5, temperature not specified in the publication); Komagataella pastoris [Li 2013]
- 12.6 µmol/min/mg (pH 7.0, 30°C); Pichia kudriavzevii [Li 2010]
- 125.3 µmol/min/mg (purified enzyme); Cylindrocarpon sclerotigenum [Saratani 2003]
- 13.35 µmol/min/mg (with 4-nitrobenzaldehyde as substrate, at pH 7.5 and 30°C); Candida parapsilosis [Karanam 2019]
- 1502 µmol/min/mg (substrate ethyl 4-chloro-3-oxobutanoate, pH 6.5, temperature not specified in the publication); Komagataella pastoris [Li 2013]
- 1533 µmol/min/mg (substrate 2,3-butanedione, pH 7.4, 37°C); Homo sapiens [Carlquist 2008]
- 161.6 µmol/min/mg (substrate daunorubicin, pH 7.4, 37°C); Homo sapiens [Carlquist 2008]
- 17 µmol/min/mg (substrate 2,3-pentanedione, pH 7.0, 25°C); Gluconobacter oxydans [Schweiger 2010]
- 18.63 µmol/min/mg (with 4-cyanobenzaldehyde as substrate, at pH 7.5 and 30°C); Candida parapsilosis [Karanam 2019]
- 19.1 µmol/min/mg (substrate phenylglyoxal, pH 7.0, 25°C); Gluconobacter oxydans [Schweiger 2010]
- 19.29 µmol/min/mg (with pentanal as substrate, at pH 7.5 and 30°C); Candida parapsilosis [Karanam 2019]
- 19.69 µmol/min/mg (with 4-methoxybenzaldehyde as substrate, at pH 7.5 and 30°C); Candida parapsilosis [Karanam 2019]
- 2 µmol/min/mg (substrate hexanal, pH 6.0, 25°C); Kluyveromyces marxianus [Akita 2015]
- 2.1 µmol/min/mg (substrate octanal, pH 6.0, 25°C); Kluyveromyces marxianus [Akita 2015]
- 2.1 µmol/min/mg (substrate valeraldehyde, pH 6.0, 25°C); Kluyveromyces marxianus [Akita 2015]
- 2.8 µmol/min/mg (purified recombinant mutant S1M1); Starmerella magnoliae [Morikawa 2005]
- 20.79 µmol/min/mg (with 3-bromobenzaldehyde as substrate, at pH 7.5 and 30°C); Candida parapsilosis [Karanam 2019]
- 21 µmol/min/mg (with 4-bromobenzaldehyde as substrate, at pH 7.5 and 30°C); Candida parapsilosis [Karanam 2019]
- 21.17 µmol/min/mg (with 2-cyanobenzaldehyde as substrate, at pH 7.5 and 30°C); Candida parapsilosis [Karanam 2019]
- 21.9 µmol/min/mg (with hexanal as substrate, at pH 7.5 and 30°C); Candida parapsilosis [Karanam 2019]
- 23.06 µmol/min/mg (with 2-fluorobenzaldehyde as substrate, at pH 7.5 and 30°C); Candida parapsilosis [Karanam 2019]
- 24.98 µmol/min/mg (with propanal as substrate, at pH 7.5 and 30°C); Candida parapsilosis [Karanam 2019]
- 26.46 µmol/min/mg (with 4-methylbenzaldehyde as substrate, at pH 7.5 and 30°C); Candida parapsilosis [Karanam 2019]
- 27.8 µmol/min/mg (purified recombinant wild-type enzyme); Starmerella magnoliae [Morikawa 2005]
- 3 µmol/min/mg (substrate heptanal, pH 6.0, 25°C); Kluyveromyces marxianus [Akita 2015]
- 3-8 µmol/min/mg (purified enzyme); Rhodotorula glutinis [Kizaki 2005]
- 3.2 µmol/min/mg (substrate methyl glyoxal, pH 6.0, 25°C); Kluyveromyces marxianus [Akita 2015]
- 3.3 µmol/min/mg (substrate isovaleraldehyde, pH 6.0, 25°C); Kluyveromyces marxianus [Akita 2015]
- 3.4 µmol/min/mg (substrate methylglyoxal, pH 7.0, 25°C); Gluconobacter oxydans [Schweiger 2010]
- 3.5 µmol/min/mg (purified recombinant enzyme, substrate 3,4-hexandione, pH 7.0, 30°C); Neurospora crassa [Richter 2011]
- 3.8 µmol/min/mg (with 2,4-dichlorobenzaldehyde as substrate, at pH 7.5 and 30°C); Candida parapsilosis [Karanam 2019]
- 306 µmol/min/mg (pH 7.0); Geotrichum candidum [Bhattacharyya 2008]
- 33.96 µmol/min/mg (with benzaldehyde and NADPH as substrates, at pH 7.0 and 30°C); Candida parapsilosis [Aggarwal 2018]
- 33.96 µmol/min/mg (with benzaldehyde as substrate, at pH 7.5 and 30°C); Candida parapsilosis [Karanam 2019]
- 337 µmol/min/mg (pH 6.0, 30°C); Scheffersomyces stipitis [Ye 2009b]
- 35 µmol/min/mg (substrate methylglyoxal, pH 7.0, 25°C); Gluconobacter oxydans [Schweiger 2010]
- 4.14 µmol/min/mg (with 3-hydroxybenzaldehyde and NADPH as substrates, at pH 7.0 and 30°C); Candida parapsilosis [Aggarwal 2018]
- 4.2 µmol/min/mg (substrate isovaleraldehyde, pH 6.0, 25°C); Kluyveromyces marxianus [Akita 2015]
- 4.5 µmol/min/mg (substrate p-anisaldehyde, pH 6.0, 25°C); Kluyveromyces marxianus [Akita 2015]
- 4.65 µmol/min/mg (after 9.7fold purification, at pH 7.0 and 25°C); [Candida] boidinii [Jin 2019]
- 4.7 µmol/min/mg (substrate isoamyl pyruvate, pH 7.0, 25°C); Gluconobacter oxydans [Schweiger 2010]
- 42.7 µmol/min/mg (with 1-butanal and NADH as substrates, at pH 7.0 and 30°C); Candida parapsilosis [Aggarwal 2018]
- 468 µmol/min/mg (purified recombinant enzyme, substrate dihydroxyacetone, pH 7.0, 30°C); Neurospora crassa [Richter 2011]
- 468 µmol/min/mg (substrate dihydroxyacetone, 30°C, pH 7.0); Neurospora crassa [Richter 2011]
- 5.3 µmol/min/mg (substrate octanal, pH 6.0, 25°C); Kluyveromyces marxianus [Akita 2015]
- 5.4 µmol/min/mg (substrate 1-phenyl-1,2-propanedione, pH 7.0, 25°C); Gluconobacter oxydans [Schweiger 2010]
- 5.9 µmol/min/mg (substrate valeraldehyde, pH 6.0, 25°C); Kluyveromyces marxianus [Akita 2015]
- 50.1 µmol/min/mg (substrate 2,3-hexanedione, pH 7.0, 25°C); Gluconobacter oxydans [Schweiger 2010]
- 50.8 µmol/min/mg (purified enzyme); Kluyveromyces lactis [Yamamoto 2002]
- 6 µmol/min/mg (substrate 2,3-butanedione, pH 7.0, 25°C); Gluconobacter oxydans [Schweiger 2010]
- 6.3 µmol/min/mg (substrate 4-chlorobenzaldehyde, pH 6.5, temperature not specified in the publication); Komagataella pastoris [Li 2013]
- 6.5 µmol/min/mg (substrate 2,3-hexanedione, pH 7.0, 25°C); Gluconobacter oxydans [Schweiger 2010]
- 6.53 µmol/min/mg (with 3-fluorobenzaldehyde as substrate, at pH 7.5 and 30°C); Candida parapsilosis [Karanam 2019]
- 6.76 µmol/min/mg (with 2-bromobenzaldehyde as substrate, at pH 7.5 and 30°C); Candida parapsilosis [Karanam 2019]
- 6.9 µmol/min/mg (substrate heptanal, pH 6.0, 25°C); Kluyveromyces marxianus [Akita 2015]
- 60 µmol/min/mg (substrate 2,3-butanedione, pH 7.0, 25°C); Gluconobacter oxydans [Schweiger 2010]
- 63.1 µmol/min/mg (substrate isoamyl pyruvate, pH 7.0, 25°C); Gluconobacter oxydans [Schweiger 2010]
- 65 µmol/min/mg (substrate 2,5-diketo-D-gluconate, pH 7.0, 25°C); Gluconobacter oxydans [Schweiger 2010]
- 69.6 µmol/min/mg (substrate 2,3-pentanedione, pH 7.0, 25°C); Gluconobacter oxydans [Schweiger 2010]
- 7 µmol/min/mg (substrate 4-fluorobenzaldehyde, pH 6.5, temperature not specified in the publication); Komagataella pastoris [Li 2013]
- 7.9 µmol/min/mg (pH 9.0, 55°C); Thermotoga maritima [Ma 2013]
- 7.9 µmol/min/mg (purified recombinant His-tagged enzyme, pH 9.0, 70°C); Thermotoga maritima [Ma 2013]
- 74.7 µmol/min/mg (substrate phenylglyoxal, pH 7.0, 25°C); Gluconobacter oxydans [Schweiger 2010]
- 75.4 µmol/min/mg (substrate 1-phenyl-1,2-propanedione, pH 7.0, 25°C); Gluconobacter oxydans [Schweiger 2010]
- 75.9 µmol/min/mg (pH 7.4, 30°C); Gluconobacter oxydans [Gao 2013]
- 8.3 µmol/min/mg; Homo sapiens [Wermuth 1981]
- 8.33 µmol/min/mg (with cinnamaldehyde and NADPH as substrates, at pH 7.0 and 30°C); Candida parapsilosis [Aggarwal 2018]
- 80 µmol/min/mg (purified recombinant enzyme, substrate 2,3-hexandione, pH 7.0, 30°C); Neurospora crassa [Richter 2011]
- 89 µmol/min/mg (purified recombinant enzyme, substrate 2,3-heptandione, pH 7.0, 30°C); Neurospora crassa [Richter 2011]
- 9.9 µmol/min/mg (purified recombinant mutant S1M4); Starmerella magnoliae [Morikawa 2005]
- 92.8 µmol/min/mg (substrate ethyl pyruvate, pH 7.0, 25°C); Gluconobacter oxydans [Schweiger 2010]

Function:
- conserved catalytic tetrad D-Y-K-H (Asp53, Tyr58, Lys84, and His117) and putative cofactor binding sites at Asp53, Ser147, Asn148, Gln169, Glu249, and Asn254; Thermotoga maritima [Ma 2013]
- evolution (the enzyme belongs to the aldo-keto reductase (AKR) superfamily of NAD(P)(H)-dependent oxidoreductases); Thermotoga maritima [Ma 2013]
- evolution (the enzyme is a member of the aldo-keto-reductase family (AKR)); Neurospora crassa [Richter 2011]
- evolution (the enzyme is a member of the short-chain dehydrogenase/reductase (SDR) family); Starmerella magnoliae [Suwa 2012]
- malfunction (pharmacological inhibition of carbonyl reductase 1 in diet-induced obesity in mice results in more marked glucose intolerance with evidence for enhanced hepatic glucocorticoid receptor signaling); Mus musculus [Morgan 2017]
- metabolism (carbonyl reductase 1 generating 20beta-dihydrocortisol is a pathway modulating glucocorticoid receptor activation and providing enzymatic protection against excessive GR activation in obesity); Equus caballus, Homo sapiens, Mus musculus [Morgan 2017]
- physiological function (CBR1 is upregulated at the transcript level during cell differentiation. CBR1 expression is increased during skeletal muscle regeneration in tibialis anterior muscle after injury induced by cardiotoxin. Intracellular reactice levels and lipid peroxidation are increased incells transfected with CBR1 siRNA); Mus musculus [Lim 2013]

Expression:
- up-regulated (CBR1 is upregulated at the transcript level during cell differentiation. CBR1 expression is increased during skeletal muscle regeneration in tibialis anterior muscle after injury induced by cardiotoxin. The transcriptional upregulation of CBR1 is controlled by nuclear factor erythroid 2-related factor 2 (Nrf2), and Nrf2 knockdown with specific siRNA inhibits muscle differentiation); Mus musculus [Lim 2013]
- up-regulated (the enzyme is up-regulated in adipose tissue in obesity); Equus caballus, Homo sapiens, Mus musculus [Morgan 2017]

Localisation:
- cytosol; Oryctolagus cuniculus, Sus scrofa, Homo sapiens, Gallus gallus, Mus musculus [Imamura 2003, Shimada 2003, Aoki 2006, Takenaka 2005, Oginuma 2005, Imamura 2007, El-Hawari 2009, Kassner 2008, Gonzalez-Covarrubias 2009, Tang 2012, Molnari 2012, Shimada 2014, Barracco 2020, Ramsden 2018, Breysse 2020]
- cytosol (recombinant protein in HEK-293 cell); Homo sapiens [Miura 2008]
- endoplasmic reticulum membrane; Homo sapiens [Maser 2006b]
- microsome; Rattus norvegicus, Homo sapiens [Imamura 2005, Maser 2006b]
- peroxisome (C-terminal peroxisomal targeting sequence 1 of each subunit is involved in intersubunit interactions and buried in the interior of the tetrameric enzyme); Sus scrofa [Tanaka 2008]
- peroxisome (sequence contains peroxisomal targeting signal Ser-His-Leu); Canis lupus familiaris [Endo 2007]

Source tissue:
- CHCR1 is absent from uterus and ovary. CHCR1 shows a sex-dependent expression at the protein level; Cricetulus griseus [Miura 2009a]
- overview; Cavia porcellus, Mus musculus, Homo sapiens, Rattus norvegicus, Sus scrofa [Forrest 2000]
- tissue distribution, overview; Sus scrofa [Usami 2003]
- adipose tissue; Equus caballus, Homo sapiens, Mus musculus [Morgan 2017]
- brain; Homo sapiens, Cricetulus griseus [Wermuth 1981, Bohren 1987a, Bohren 1987b, Maser 2006a, Miura 2009a]
- brain (strong expression of isozyme CHCR1, weaker expression of isozyme CHCR2, no expression of isozyme CHCR3); Cricetulus griseus [Terada 2003]
- C2C12 cell; Mus musculus [Lim 2013]
- CHO-K1 cell; Cricetulus griseus [Miura 2009a]
- colon; Homo sapiens [Kassner 2008]
- colon (low expression of CBR3); Homo sapiens [Kassner 2008]
- gut; Equus caballus, Mus musculus [Morgan 2017]
- heart; Oryctolagus cuniculus, Sus scrofa, Homo sapiens [Imamura 1999, Shimada 2003, Aoki 2006, Oginuma 2005, Imamura 2007, Tanaka 2008, Kassner 2008, Shimada 2014]
- heart (high expression level); Sus scrofa [Usami 2003]
- heart (low expression of CBR3); Homo sapiens [Kassner 2008]
- intestine; Sus scrofa, Homo sapiens [Usami 2003, Miura 2008]
- kidney; Homo sapiens, Sus scrofa, Oryctolagus cuniculus, Cricetulus griseus, Equus caballus, Mus musculus [Schieber 1992, Imamura 2003, Miura 2009a, Kassner 2008, Morgan 2017]
- kidney (high expression level); Sus scrofa [Usami 2003]
- kidney (high expression of CHCR1 at both the mRNA and protein levels); Cricetulus griseus [Miura 2009a]
- kidney (high expression of CHCR2 at both the mRNA and protein levels); Cricetulus griseus [Miura 2009a]
- kidney (low expression of CBR3); Homo sapiens [Kassner 2008]
- kidney (strong expression of all 3 isozyme in descending order CHCR1, CHCR2, CHCR3); Cricetulus griseus [Terada 2003]
- liver; Rattus norvegicus, Sus scrofa, Oryctolagus cuniculus, Cavia porcellus, Gallus gallus, Homo sapiens, Canis lupus familiaris, Mus musculus, Equus caballus [Naganuma 1990, Usui 1984, Nishinaka 1993, Okamoto 1999, Wermuth 1986, Doorn 2004, Usami 2003, Imamura 2003, Slupe 2005, Maser 2006b, Gonzalez-Covarrubias 2007, Miura 2009b, Tang 2012, Molnari 2012, Ferguson 2015, Breysse 2020, Morgan 2017]
- liver (CBR1 is prominently expressed in the liver); Homo sapiens [Kassner 2008]
- liver (black and white donors, show similar CBR1 mRNA and protein levels. CBR1 1096G-A polymorphism is common in samples from white donors); Homo sapiens [Gonzalez-Covarrubias 2009]
- liver (low expression of CBR3); Homo sapiens [Kassner 2008]
- liver (major form of soluble NADPH-dependent all-trans-retinal dehydrogenase in liver); Canis lupus familiaris [Endo 2007]
- liver (moderate expression of all 3 isozyme in descending order CHCR1, CHCR2, CHCR3); Cricetulus griseus [Terada 2003]
- lung; Cavia porcellus, Sus scrofa, Mus musculus, Homo sapiens, Cricetulus griseus [Nakayama 1982, Matsuura 1988, Hara 1992, Nakayama 1986, Tanaka 1995, Maser 2006b, Miura 2009a, Kassner 2008]
- lung (ciliated cells, nonciliated bronchiolar cells, Type II alveolar pneumocytes, epithelial cells of the ducts of the bronchial gland); Sus scrofa [Oritani 1992]
- lung (low expression of CBR3); Homo sapiens [Kassner 2008]
- lymphoblastoid cell line (GM10853, GM10845, GM10857, GM10858, GM10860, GM17240, GM16654, GM16688, and GM16689); Homo sapiens [Gonzalez-Covarrubias 2009]
- non-small cell lung cancer cell (enzyme expression analysis, 59 different samples); Homo sapiens [Takenaka 2005]
- ovary; Rattus norvegicus, Oryctolagus cuniculus, Homo sapiens, Cricetulus griseus [Okita 1996, Miura 2008, Miura 2009a]
- ovary (lower expression in prostate and testis than in ovary); Homo sapiens [Miura 2008]
- pancreas; Homo sapiens [Miura 2008]

References:
[Okita 1996] Okita, R.T.; Okita, J.R. Prostaglandin-metabolizing enzymes during pregnancy: characterization of NAD+-dependent prostaglandin dehydrogenase, carbonyl reductase, and cytochrome P450-dependent prostaglandin omega-hydroxylase (1996), CRC Crit. Rev. Biochem., 31, 101-126.
[Wermuth 1981] Wermuth, B. Purification and properties of an NADPH-dependent carbonyl reductase from human brain. Relationship to prostaglandin 9-ketoreductase and xenobiotic ketone reductase (1981), J. Biol. Chem., 256, 1206-1213.
[Nakayama 1982] Nakayama, T.; Hara, A.; Sawada, H. Purification and characterization of a novel pyrazole-sensitive carbonyl reductase in guinea pig lung (1982), Arch. Biochem. Biophys., 217, 564-573.
[Bohren 1987a] Bohren, K.M.; von Wartburg, J.P.; Wermuth, B. Inactivation of carbonyl reductase from human brain by phenylglyoxal and 2,3-butanedione: a comparison with aldehyde reductase and aldose reductase (1987), Biochim. Biophys. Acta, 916, 185-192.
[Matsuura 1988] Matsuura, K.; Nakayama, T.; Nakagawa, M.; Hara, A.; Sawada, H. Kinetic mechanism of pulmonary carbonyl reductase (1988), Biochem. J., 252, 17-22.
[Bohren 1987b] Bohren, K.M.; von Wartburg, J.P.; Wermuth, B. Kinetics of carbonyl reductase from human brain (1987), Biochem. J., 244, 165-171.
[Oritani 1992] Oritani, H.; Deyashiki, Y.; Nakayama, T.; Hara, A.; Sawada, H.; Matsuura, K.; Bunai, Y.; Ohya, I. Purification and characterization of pig lung carbonyl reductase (1992), Arch. Biochem. Biophys., 292, 539-547.
[Naganuma 1990] Naganuma, H.; Kondo, J.I.; Kawahara, Y. Enantiospecific assay for mammalian carbonyl reductase by liquid chromatography with fluorescence detection (1990), J. Chromatogr., 532, 65-74.
[Hara 1992] Hara, A.; Oritani, H.; Deyashiki, Y.; Nakayama, T.; Sawada, H. Activation of carbonyl reductase from pig lung by fatty acids (1992), Arch. Biochem. Biophys., 292, 548-554.
[Usui 1984] Usui, S.; Hara, A.; Nakayama, T.; Sawada, H. Purification and characterization of two forms of microsomal carbonyl reductase in guinea pig liver (1984), Biochem. J., 223, 697-705.
[Nakayama 1986] Nakayama, T.; Yashiro, K.; Inoue, Y.; Matsuura, K.; Ichikawa, H.; Hara, A.; Sawada, H. Characterization of pulmonary carbonyl reductase of mouse and guinea pig (1986), Biochim. Biophys. Acta, 882, 220-227.
[Nishinaka 1993] Nishinaka, T.; Kinoshita, Y.; Terada, N.; Terada, T.; Mizoguchi, T.; Nishihara, T. Characterization of multiple forms of carbonyl reductase from chicken liver (1993), Enzyme, 46, 221-228.
[Imamura 1999] Imamura, Y.; Migita, T.; Otagiri, M.; Choshi, T.; Hibino, S. Purification and catalytic properties of a tetrameric carbonyl reductase from rabbit heart (1999), J. Biochem., 125, 41-47.
[Okamoto 1999] Okamoto, Y.; Kitamura, S.; Takeshita, M.; Ohta, S. Microsomal carbonyl reductase responsible for reduction of 4-phenyl-3-buten-2-one in rats (1999), IUBMB Life, 48, 543-547.
[Forrest 2000] Forrest, G.L.; Gonzalez, B. Carbonyl reductase (2000), Chem. Biol. Interact., 129, 21-40.
[Schieber 1992] Schieber, A.; Frank, R.W.; Ghisla, S. Purification and properties of prostaglandin 9-ketoreductase from pig and human kidney. Identity with human carbonyl reductase (1992), Eur. J. Biochem., 206, 491-502.
[Wermuth 1986] Wermuth, B.; Platts, K.L.; Seidel, A.; Oesch, F. Carbonyl reductase provides the enzymatic basis of quinone detoxication in man (1986), Biochem. Pharmacol., 35, 1277-1282.
[Tanaka 1995] Tanaka, N.; Nonaka, T.; Nakanishi, M.; Deyashiki, Y.; Hara, A. Crystallization of mouse lung carbonyl reductase complexed with NADPH and analysis of symmetry of its tetrameric molecule (1995), J. Biochem., 118, 871-873.
[Doorn 2004] Doorn, J.A.; Maser, E.; Blum, A.; Claffey, D.J.; Petersen, D.R. Human carbonyl reductase catalyzes reduction of 4-oxonon-2-enal (2004), Biochemistry, 43, 13106-13114.
[Yamamoto 2002] Yamamoto, H.; Kimoto, N.; Matsuyama, A.; Kobayashi, Y. Purification and properties of a carbonyl reductase useful for production of ethyl (S)-4-chloro-3-hydroxybutanoate from Kluyveromyces lactis (2002), Biosci. Biotechnol. Biochem., 66, 1775-1778.
[Saratani 2003] Saratani, Y.; Uheda, E.; Yamamoto, H.; Nishimura, A.; Yoshizako, F. Purification and properties of a carbonyl reductase involved in stereoselective reduction of ethyl 4-chloro-3-oxobutanoate from Cylindrocarpon sclerotigenum IFO 31855 (2003), Biosci. Biotechnol. Biochem., 67, 1417-1420.
[Kizaki 2005] Kizaki, N.; Sawa, I.; Yano, M.; Yasohara, Y.; Hasegawa, J. Purification and characterization of a yeast carbonyl reductase for synthesis of optically active (R)-styrene oxide derivatives (2005), Biosci. Biotechnol. Biochem., 69, 79-86.
[Usami 2003] Usami, N.; Ishikura, S.; Abe, H.; Nagano, M.; Uebuchi, M.; Kuniyasu, A.; Otagiri, M.; Nakayama, H.; Imamura, Y.; Hara, A. Cloning, expression and tissue distribution of a tetrameric form of pig carbonyl reductase (2003), Chem. Biol. Interact., 143-144, 353-361.
[Terada 2003] Terada, T.; Sugihara, Y.; Nakamura, K.; Mizobuchi, H.; Maeda, M. Further characterization of chinese hamster carbonyl reductases (CHCRs) (2003), Chem. Biol. Interact., 143-144, 373-381.
[Imamura 2003] Imamura, Y.; Koga, T.; Shimada, H.; Otagiri, M. Inactivation of rabbit liver carbonyl reductase by phenylglyoxal and 2,3,4-trinitrobenzenesulfonate sodium (2003), J. Enzyme Inhib. Med. Chem., 18, 35-39.
[Shimada 2003] Shimada, H.; Fujiki, S.; Oginuma, M.; Asakawa, M.; Okawara, T.; Kato, K.; Yamamura, S.; Akita, H.; Hara, A.; Imamura, Y. Stereoselective reduction of 4-benzoylpyridine by recombinant pig heart carbonyl reductase (2003), J. Mol. Catal. B, 23, 29-35.
[Aoki 2006] Aoki, K.; Tanaka, N.; Ishikura, S.; Araki, N.; Imamura, Y.; Hara, A.; Nakamura, K.T. Crystallization and preliminary X-ray crystallographic studies of pig heart carbonyl reductase (2006), Acta Crystallogr. Sect. F, 62, 1037-1040.
[Maser 2006a] Maser, E. Neuroprotective role for carbonyl reductase? (2006), Biochem. Biophys. Res. Commun., 340, 1019-1022.
[Imamura 2005] Imamura, Y.; Shimada, H. Differential pharmacokinetics of acetohexamide in male Wistar-Imamichi and Sprague-Dawley rats: role of microsomal carbonyl reductase (2005), Biol. Pharm. Bull., 28, 185-187.
[Morikawa 2005] Morikawa, S.; Nakai, T.; Yasohara, Y.; Nanba, H.; Kizaki, N.; Hasegawa, J. Highly active mutants of carbonyl reductase S1 with inverted coenzyme specificity and production of optically active alcohols (2005), Biosci. Biotechnol. Biochem., 69, 544-552.
[Takenaka 2005] Takenaka, K.; Ogawa, E.; Oyanagi, H.; Wada, H.; Tanaka, F. Carbonyl reductase expression and its clinical significance in non-small-cell lung cancer (2005), Cancer Epidemiol. Biomarkers Prev., 14, 1972-1975.
[Slupe 2005] Slupe, A.; Williams, B.; Larson, C.; Lee, L.M.; Primbs, T.; Bruesch, A.J.; Bjorklund, C.; Warner, D.L.; Peloquin, J.; Shadle, S.E.; Gambliel, H.A.; Cusack, B.J.; Olson, R.D.; Charlier, H.A. Reduction of 13-deoxydoxorubicin and daunorubicinol anthraquinones by human carbonyl reductase (2005), Cardiovasc. Toxicol., 5, 365-376.
[Oginuma 2005] Oginuma, M.; Shimada, H.; Imamura, Y. Involvement of carbonyl reductase in superoxide formation through redox cycling of adrenochrome and 9,10-phenanthrenequinone in pig heart (2005), Chem. Biol. Interact., 155, 148-154.
[Zhu 2006a] Zhu, D.; Yang, Y.; Hua, L. Stereoselective enzymatic synthesis of chiral alcohols with the use of a carbonyl reductase from Candida magnoliae with anti-Prelog enantioselectivity (2006), J. Org. Chem., 71, 4202-4205.
[Maser 2006b] Maser, E.; Wsol, V.; Martin, H.J. 11beta-Hydroxysteroid dehydrogenase type 1: purification from human liver and characterization as carbonyl reductase of xenobiotics (2006), Mol. Cell. Endocrinol., 248, 34-37.
[Zhu 2006c] Zhu, D.; Yang, Y.; Buynak, J.D.; Hua, L. Stereoselective ketone reduction by a carbonyl reductase from Sporobolomyces salmonicolor. Substrate specificity, enantioselectivity and enzyme-substrate docking studies (2006), Org. Biomol. Chem., 4, 2690-2695.
[Endo 2007] Endo, S.; Matsunaga, T.; Nagano, M.; Abe, H.; Ishikura, S.; Imamura, Y.; Hara, A. Characterization of an oligomeric carbonyl reductase of dog liver: its identity with peroxisomal tetrameric carbonyl reductase (2007), Biol. Pharm. Bull., 30, 1787-1791.
[Bhattacharyya 2008] Bhattacharyya, M.S.; Singh, A.; Banerjee, U.C. Production of carbonyl reductase by Geotrichum candidum in a laboratory scale bioreactor (2008), Biores. Technol., 99, 8765-8770.
[Carlquist 2008] Carlquist, M.; Frejd, T.; Gorwa-Grauslund, M.F. Flavonoids as inhibitors of human carbonyl reductase 1 (2008), Chem. Biol. Interact., 174, 98-108.
[Gonzalez-Covarrubias 2007] Gonzalez-Covarrubias, V.; Ghosh, D.; Lakhman, S.S.; Pendyala, L.; Blanco, J.G. A functional genetic polymorphism on human carbonyl reductase 1 (CBR1 V88I) impacts on catalytic activity and NADPH binding affinity (2007), Drug Metab. Dispos., 35, 973-980.
[Imamura 2007] Imamura, Y.; Narumi, R.; Shimada, H. Inhibition of carbonyl reductase activity in pig heart by alkyl phenyl ketones (2007), J. Enzyme Inhib. Med. Chem., 22, 105-109.
[Miura 2008] Miura, T.; Nishinaka, T.; Terada, T. Different functions between human monomeric carbonyl reductase 3 and carbonyl reductase 1 (2008), Mol. Cell. Biochem., 315, 113-121.
[Zhu 2008] Zhu, D.; Yang, Y.; Majkowicz, S.; Pan, T.H.; Kantardjieff, K.; Hua, L. Inverting the enantioselectivity of a carbonyl reductase via substrate-enzyme docking-guided point mutation (2008), Org. Lett., 10, 525-528.
[Tanaka 2008] Tanaka, N.; Aoki, K.; Ishikura, S.; Nagano, M.; Imamura, Y.; Hara, A.; Nakamura, K.T. Molecular basis for peroxisomal localization of tetrameric carbonyl reductase (2008), Structure, 16, 388-397.
[Miura 2009a] Miura, T.; Nishinaka, T.; Takama, M.; Murakami, M.; Terada, T. Chinese hamster monomeric carbonyl reductases of the short-chain dehydrogenase/reductase superfamily (2009), Chem. Biol. Interact., 178, 110-116.
[Miura 2009b] Miura, T.; Itoh, Y.; Takada, M.; Tsutsui, H.; Yukimura, T.; Nishinaka, T.; Terada, T. Investigation of the role of the amino acid residue at position 230 for catalysis in monomeric carbonyl reductase 3 (2009), Chem. Biol. Interact., 178, 211-214.
[El-Hawari 2009] El-Hawari, Y.; Favia, A.D.; Pilka, E.S.; Kisiela, M.; Oppermann, U.; Martin, H.J.; Maser, E. Analysis of the substrate-binding site of human carbonyl reductases CBR1 and CBR3 by site-directed mutagenesis (2009), Chem. Biol. Interact., 178, 234-241.
[Kassner 2008] Kassner, N.; Huse, K.; Martin, H.J.; Goedtel-Armbrust, U.; Metzger, A.; Meineke, I.; Brockmoeller, J.; Klein, K.; Zanger, U.M.; Maser, E.; Wojnowski, L. Carbonyl reductase 1 is a predominant doxorubicin reductase in the human liver (2008), Drug Metab. Dispos., 36, 2113-2120.
[Gonzalez-Covarrubias 2009] Gonzalez-Covarrubias, V.; Zhang, J.; Kalabus, J.L.; Relling, M.V.; Blanco, J.G. Pharmacogenetics of human carbonyl reductase 1 (CBR1) in livers from black and white donors (2009), Drug Metab. Dispos., 37, 400-407.
[Ye 2009b] Ye, Q.; Yan, M.; Yao, Z.; Xu, L.; Cao, H.; Li, Z.; Chen, Y.; Li, S.; Bai, J.; Xiong, J.; Ying, H.; Ouyang, P. A new member of the short-chain dehydrogenases/reductases superfamily: purification, characterization and substrate specificity of a recombinant carbonyl reductase from Pichia stipitis (2009), Biores. Technol., 100, 6022-6027.
[Suwa 2012] Suwa, Y.; Ohtsuka, J.; Miyakawa, T.; Imai, F.L.; Okai, M.; Sawano, Y.; Yasohara, Y.; Kataoka, M.; Shimizu, S.; Tanokura, M. Expression, purification, crystallization and preliminary X-ray analysis of carbonyl reductase S1 from Candida magnoliae (2012), Acta Crystallogr. Sect. F, 68, 540-542.
[Ma 2013] Ma, Y.H.; Lv, D.Q.; Zhou, S.; Lai, D.Y.; Chen, Z.M. Characterization of an aldo-keto reductase from Thermotoga maritima with high thermostability and a broad substrate spectrum (2013), Biotechnol. Lett., 35, 757-762.
[Richter 2011] Richter, N.; Hummel, W. Biochemical characterisation of a NADPH-dependent carbonyl reductase from Neurospora crassa reducing alpha- and beta-keto esters (2011), Enzyme Microb. Technol., 48, 472-479.
[Schweiger 2010] Schweiger, P.; Gross, H.; Deppenmeier, U. Characterization of two aldo-keto reductases from Gluconobacter oxydans 621H capable of regio- and stereoselective alpha-ketocarbonyl reduction (2010), Appl. Microbiol. Biotechnol., 87, 1415-1426.
[Gao 2013] Gao, C.; Zhang, L.; Xie, Y.; Hu, C.; Zhang, Y.; Li, L.; Wang, Y.; Ma, C.; Xu, P. Production of (3S)-acetoin from diacetyl by using stereoselective NADPH-dependent carbonyl reductase and glucose dehydrogenase (2013), Biores. Technol., 137, 111-115.
[Tang 2012] Tang, X.; Mu, P.; Wu, J.; Jiang, J.; Zhang, C.; Zheng, M.; Deng, Y. Carbonyl reduction of mequindox by chicken and porcine cytosol and cloned carbonyl reductase 1 (2012), Drug Metab. Dispos., 40, 788-795.
[Li 2010] Li, N.; Ni, Y.; Sun, Z. Purification and characterization of carbonyl reductase from Candida krusei SW 2026 involved in enantioselective reduction of ethyl 2-oxo-4-phenylbutyrate (2010), J. Mol. Catal. B, 66, 190-197.
[Li 2013] Li, Z.; Liu, W.; Chen, X.; Jia, S.; Wu, Q.; Zhu, D.; Ma, Y. Highly enantioselective double reduction of phenylglyoxal to (R)-1-phenyl-1,2-ethanediol by one NADPH-dependent yeast carbonyl reductase with a broad substrate profile (2013), Tetrahedron, 69, 3561-3564.
[Molnari 2012] Molnari, J.; Myers, A. Carbonyl reduction of bupropion in human liver (2012), Xenobiotica, 42, 550-561.
[Ferguson 2015] Ferguson, D.C.; Cheng, Q.; Blanco, J.G. Characterization of the canine snthracycline-metabolizing enzyme carbonyl reductase 1 (cbr1) and the functional isoform cbr1 V218 (2015), Drug Metab. Dispos., 43, 922-927.
[Akita 2015] Akita, H.; Watanabe, M.; Suzuki, T.; Nakashima, N.; Hoshino, T. Molecular cloning and characterization of two YGL039w genes encoding broad specificity NADPH-dependent aldehyde reductases from Kluyveromyces marxianus strain DMB1 (2015), FEMS Microbiol. Lett., 362, pii: fnv116.
[Lim 2013] Lim, S.; Shin, J.Y.; Jo, A.; Jyothi, K.R.; Nguyen, M.N.; Choi, T.G.; Kim, J.; Park, J.H.; Eun, Y.G.; Yoon, K.S.; Ha, J.; Kim, S.S. Carbonyl reductase 1 is an essential regulator of skeletal muscle differentiation and regeneration (2013), Int. J. Biochem. Cell Biol., 45, 1784-1793.
[Shimada 2014] Shimada, H.; Tanigawa, T.; Matayoshi, K.; Katakura, K.; Babazono, K.; Takayama, H.; Murahashi, T.; Akita, H.; Higuchi, T.; Eto, M.; Imamura, Y. Comparative inhibition of tetrameric carbonyl reductase activity in pig heart cytosol by alkyl 4-pyridyl ketones (2014), J. Enzyme Inhib. Med. Chem., 29, 397-400.
[Jin 2019] Jin, Q.; Wu, Z.; Dou, Y.; Yang, Y.; Xia, J.; Jin, Z. A novel carbonyl reductase with anti-Prelog stereospecificity for the production of t-butyl 6-cyano-(3R,5R)-dihydroxyhexanoate (2019), 3 Biotech, 9, 194 .
[Barracco 2020] Barracco, V.; Moschini, R.; Renzone, G.; Cappiello, M.; Balestri, F.; Scaloni, A.; Mura, U.; Del-Corso, A. Dehydrogenase/reductase activity of human carbonyl reductase 1 with NADP(H) acting as a prosthetic group (2020), Biochem. Biophys. Res. Commun., 522, 259-263 .
[Karanam 2019] Karanam, V.; Chaudhury, D.; Chadha, A. Understanding (R) specific carbonyl reductase from candida parapsilosis ATCC 7330 [CpCR] Substrate scope, kinetic studies and the role of zinc (2019), Catalysts, 9, 702 .
[Ramsden 2018] Ramsden, D.; Smith, D.; Arenas, R.; Frederick, K.; Cerny, M.A. Identification and characterization of a selective human carbonyl reductase 1 substrate (2018), Drug Metab. Dispos., 46, 1434-1440 .
[Breysse 2020] Breysse, D.H.; Boone, R.M.; Long, C.M.; Merrill, M.E.; Schaupp, C.M.; White, C.C.; Kavanagh, T.J.; Schmidt, E.E.; Merrill, G.F. Carbonyl reductase 1 plays a significant role in converting doxorubicin to cardiotoxic doxorubicinol in mouse liver, but the majority of the doxorubicinol-forming activity remains unidentified (2020), Drug Metab. Dispos., 48, 187-197 .
[Aggarwal 2018] Aggarwal, N.; Ananthathamula, R.; Karanam, V.; Doble, M.; Chadha, A. Understanding substrate specificity and enantioselectivity of carbonyl reductase from Candida parapsilosis ATCC 7330 (CpCR) Experimental and modeling studies (2018), Mol. Catal., 460, 40-45 .
[Morgan 2017] Morgan, R.A.; Beck, K.R.; Nixon, M.; Homer, N.Z.M.; Crawford, A.A.; Melchers, D.; Houtman, R.; Meijer, O.C.; Stomby, A.; Anderson, A.J.; Upreti, R.; Stimson, R.H.; Olsson, T.; Michoel, T.; Cohain, A.; Ruusalepp, A.; Schadt, E.E.; Bjoerkegren, J.L.M.; Andrew, R.; Kenyon, C.J.; Hadoke, P.W.F.; Odermatt, A.; Keen, J. Carbonyl reductase 1 catalyzes 20beta-reduction of glucocorticoids, modulating receptor activation and metabolic complications of obesity (2017), Sci. Rep., 7, 10633 .